Vicianin
KEGG compound C01870
Also called: (R)-Vicianin

[Properties]
* Formula: C19H25NO10
* Exact mass: 427.1478
* Mol weight: 427.40

[Reactions]
* Vicianose + Mandelonitrile <=> Vicianin + H2O (R03642, EC 3.2.1.119)

[Classification]
* Phytochemical compounds > Amino acid related compounds > Cyanogenic glucosides > Cyanogenic glucosides derived from phenylalanine
* Glycosides > O-glycosides > Cyanogenic glycosides

[Cross-references]
* CAS: 155-57-7
* PubChem: 4984
* ChEBI: 16358 166510
* KNApSAcK: C00001458
* NIKKAJI: J1.645.814G
